MNXR106566: D-glucose 6-sulfate sulfohydrolase

Reaction: D-glucose (MNXM1364061) + H(+) (MNXM1) + sulfate (MNXM58) = D-glucose 6-sulfate (MNXM737009) + H2O (WATER)
Mass and charge balanced.
Compounds:
- D-glucose (MNXM1364061; chebi:4167), C6H12O6, charge 0, SMILES OC[C@H]1OC(O)[C@H](O)[C@@H](O)[C@@H]1O
- H(+) (MNXM1; mnx:PROTON), H, charge 1, SMILES [H+]
- sulfate (MNXM58; chebi:16189), O4S, charge -2, SMILES O=S(=O)([O-])[O-]
- D-glucose 6-sulfate (MNXM737009; metacycM:CPD-544), C6H11O9S, charge -1, SMILES O=S(=O)([O-])OC[C@H]1O[C@@H](O)[C@H](O)[C@@H](O)[C@@H]1O
- H2O (WATER; mnx:WATER), H2O, charge 0, SMILES [H]O[H]
EC numbers: 3.1.6.3 (glycosulfatase)

The same reaction in each source database:
- KEGG R00534 (D-glucose 6-sulfate sulfohydrolase): D-Glucose 6-sulfate + H2O <=> D-Glucose + Sulfate
- MetaCyc GLYCOSULFATASE-RXN: D-glucose 6-sulfate + H2O => sulfate + D-glucopyranose + H+
- Rhea 19145: D-glucose 6-sulfate + H2O = sulfate + D-glucose + H(+)
- ModelSEED rxn00384 (D-Glucose 6-sulfate sulfohydrolase; R00534): H2O + D-Glucose 6-sulfate = D-Glucose + Sulfate + H+
